Regulon: Zur regulon
Species: Lactobacillus sakei subsp. sakei 23K
Database: RegPrecise 3
Biological process: Zinc homeostasis
Effector: Zinc ion, (Zn2+)
Regulator family: FUR
Regulator locus tag: LSA0109
Regulog: Zur - Lactobacillaceae
Regulator type: Transcription factor
Regulation mode: repressor
Size: 3 genes in 1 operons
Method: comparative genomics reconstruction; positions are relative to the first gene's start codon

Regulated operons:
- znuA-znuC-znuB. Site: TAAAGCGTAACTATTACGATTTA at -37 (score 6.5). Genes: znuA (LSA0282): Zinc ABC transporter, substrate-binding protein; znuC (LSA0283): Zinc ABC transporter, ATP-binding protein; znuB (LSA0284): Zinc ABC transporter, permease protein.
